Testosterone
Sus scrofa, Comparative Toxicogenomics Database, MeSH D013739

Testosterone results in decreased expression of protein:
- ADIPOR1, ADIPOR2 (PMID 28284726)

Interactions in context:
- 2,2',4,4'-tetrabromodiphenyl ether inhibits the reaction [ADIPOQ protein results in increased secretion of Testosterone] (PMID 28284726)
- ADIPOQ protein results in increased secretion of Testosterone (PMID 28284726)
- bisphenol A inhibits the reaction [ADIPOQ protein results in increased secretion of Testosterone] (PMID 28284726)
- halowax 1051 promotes the reaction [ADIPOQ protein results in increased secretion of Testosterone] (PMID 28284726)
- Testosterone results in decreased expression of and results in decreased secretion of ADIPOQ protein (PMID 28284726)
- [2,4,5,2',4',5'-hexachlorobiphenyl co-treated with Testosterone] affects the activity of CYP19A1 protein (PMID 16151981)
- [3,4,5,3',4'-pentachlorobiphenyl co-treated with Testosterone] results in increased activity of CYP19A1 protein (PMID 16151981)
- CYP3A29 protein results in increased hydroxylation of Testosterone (PMID 20863320)
- Ketoconazole inhibits the reaction [CYP3A29 protein results in increased hydroxylation of Testosterone] (PMID 20863320)
- Troleandomycin inhibits the reaction [CYP3A29 protein results in increased hydroxylation of Testosterone] (PMID 20863320)
- 9-deoxy-delta-9-prostaglandin D2 inhibits the reaction [[LHB protein co-treated with INS protein] results in increased abundance of Testosterone] (PMID 11889176)
- [LHB protein co-treated with INS protein] results in increased abundance of Testosterone (PMID 11889176)
- Troglitazone inhibits the reaction [[LHB protein co-treated with INS protein] results in increased abundance of Testosterone] (PMID 11889176)
- Biological Products inhibits the reaction [LHB protein results in increased secretion of Testosterone] (PMID 26055946)
- Cod Liver Oil inhibits the reaction [LHB protein results in increased secretion of Testosterone] (PMID 26055946)
- Industrial Waste inhibits the reaction [LHB protein results in increased secretion of Testosterone] (PMID 26055946)
- LHB protein results in increased secretion of Testosterone (PMID 26055946)

Effects on cell and tissue processes:
- [Biological Products affects androgen metabolic process] which results in increased abundance of Testosterone, in Leydig Cells, Cells, Cultured (PMID 26055946)
- [Cod Liver Oil affects androgen metabolic process] which results in increased abundance of Testosterone, in Leydig Cells, Cells, Cultured (PMID 26055946)
- [Industrial Waste affects androgen metabolic process] which results in increased abundance of Testosterone, in Leydig Cells, Cells, Cultured (PMID 26055946)
- [deoxynivalenol affects regulation of cellular metabolic process] which results in decreased abundance of Testosterone, in Intestinal Mucosa, Cell Line (PMID 35307453)
- [abiraterone results in decreased testosterone secretion] which results in decreased abundance of Testosterone, in Testis, Organoids, Extracellular Fluid (PMID 38897308)
